glucose-1-phosphate
Danio rerio, Comparative Toxicogenomics Database, MeSH C031590

Effects on cell and tissue processes:
- [perfluoro-3,6,9-trioxatridecanoic acid results in increased glycolytic process through glucose-1-phosphate] which affects the abundance of glucose-1-phosphate, in Embryo, Nonmammalian (PMID 32540561)
